Tetrachlorodibenzodioxin
Columba livia, Comparative Toxicogenomics Database, MeSH D013749

Tetrachlorodibenzodioxin results in increased expression of protein:
- CYP1A1, CYP1A5 (PMID 9630459)
